Nitrogen Metabolism in Shigella flexneri 5 str. 8401
Subsystem of iSFV_1184, a genome-scale metabolic model of Shigella flexneri 5 str. 8401. It holds 8 reactions and 13 genes.

- H+ + NADH + 2 Nitric oxide => H2O + Nitrous oxide + NAD+ in the cytosol. NADH:flavorubredoxin oxidoreductase (EC 1.7.1.14), encoded by SFV_2795 and ygbD. Rhea 29610, 29609; KEGG R02492; MetaNetX MNXR101954.
- Nitrate [periplasm] + Ubiquinol-8 [cytosol] => H2O [periplasm] + Nitrite [periplasm] + Ubiquinone-8 [cytosol]. Nitrate reductase (Ubiquinol-8), encoded by (napB and napA) and napC and napG and napH. Rhea 29126, 29125; MetaNetX MNXR101987.
- 2 H+ [periplasm] + Nitrite [periplasm] + 3 Ubiquinol-8 [cytosol] => 2 H2O [periplasm] + Ammonium [periplasm] + 3 Ubiquinone-8 [cytosol]. Nitrite Reductase (Ubiquinole-8, periplasm), encoded by nrfA and nrfB and nrfC and nrfD. Rhea 29157, 29155; MetaNetX MNXR102064.
- 2 H+ [periplasm] + 3 Menaquinol 8 [cytosol] + Nitrite [periplasm] => 2 H2O [periplasm] + 3 Menaquinone 8 [cytosol] + Ammonium [periplasm]. Nitrite Reductase (Menaquinole-8, periplasm), encoded by nrfA and nrfB and nrfC and nrfD. Rhea 29164, 29166; MetaNetX MNXR102065.
- Menaquinol 8 [cytosol] + Nitrate [periplasm] => H2O [periplasm] + Menaquinone 8 [cytosol] + Nitrite [periplasm]. Nitrate reductase (Menaquinol-8) (periplasm) (EC 1.7.99.4), encoded by (napB and napA) and napC. MetaNetX MNXR101989.
- NADH + 2 Nitric oxide + 2 O2 => H+ + NAD+ + 2 Nitrate in the cytosol. Nitric oxide dioxygenase (EC 1.14.12.17), encoded by hmpA. Rhea 19472, 19469; KEGG R05724; MetaNetX MNXR101996.
- NADPH + 2 Nitric oxide + 2 O2 => H+ + NADP+ + 2 Nitrate in the cytosol. Nitric oxide dioxygenase (EC 1.14.12.17), encoded by hmpA. Rhea 19465, 19467; KEGG R05725; MetaNetX MNXR101997.
- H2O + 2 H+ + (-)-Ureidoglycolate => CO2 + Glyoxylate + 2 Ammonium in the cytosol. Ureidoglycolate hydrolase (EC 3.5.3.19, 3.5.1.116), encoded by ybbT. Rhea 19811, 19810; KEGG R00469; MetaNetX MNXR105091.